30 reactions in ModelSEED biochemistry, ordered through shared intermediates.

1. Phosphoenolpyruvate:UDP-N-acetyl-D-glucosamine 1-carboxyvinyl-transferase (rxn00461): UDP-N-acetylglucosamine + Phosphoenolpyruvate <=> Phosphate + UDP-N-acetylglucosamine enolpyruvate. EC 2.5.1.7
2. UDP-N-acetylmuramate:NADP+ oxidoreductase (rxn02284): NADH + H+ + UDP-N-acetylglucosamine enolpyruvate => NAD + UDP-MurNAc. EC 1.1.1.158, 1.3.1.98; dG'0 -15.4 +/- 0.4 kcal/mol (eQuilibrator)
3. UDP-N-acetylmuramate:L-alanine ligase (ADP-forming) (rxn02286): ATP + L-Alanine + UDP-MurNAc <=> ADP + Phosphate + H+ + UDP-N-acetylmuramoyl-L-alanine. EC 6.3.2.8; dG'0 -4.2 +/- 0.6 kcal/mol (eQuilibrator)
4. UDP-N-acetylmuramoyl-L-alanine:D-glutamate ligase(ADP-forming) (rxn02008): ATP + D-Glutamate + UDP-N-acetylmuramoyl-L-alanine <=> ADP + Phosphate + H+ + UDP-N-acetylmuramoyl-L-alanyl-D-glutamate. EC 6.3.2.9
5. UDP-N-acetylmuramoyl-L-alanyl-D-glutamate:L-lysine gamma-ligase (ADP-forming) (rxn02009): ATP + L-Lysine + UDP-N-acetylmuramoyl-L-alanyl-D-glutamate <=> ADP + Phosphate + H+ + UDP-N-acetylmuramoyl-L-alanyl-D-glutamyl-L-lysine. EC 6.3.2.7; dG'0 -4.3 +/- 0.6 kcal/mol (eQuilibrator)
6. UDP-N-acetylmuramoyl-L-alanyl-D-glutamyl-L-lysine:alanyl-D-alanine ligase (ADP-forming) (rxn03140): ATP + Ala-Ala + UDP-N-acetylmuramoyl-L-alanyl-D-glutamyl-L-lysine <=> ADP + Phosphate + H+ + UDP-N-acetylmuramoyl-L-alanyl-D-glutamyl-L-lysyl-D-alanyl-D-alanine. EC 6.3.2.10
7. D-alanine:D-alanine ligase (ADP-forming) (rxn00851): ATP + 2 D-Alanine <=> ADP + Phosphate + H+ + Ala-Ala. EC 6.3.2.4
8. UDP-N-acetylmuramoyl-L-alanyl-D-glutamyl-L-lysine:alanyl-D-alanine (rxn03141): ATP + Ala-Ala + UDP-N-acetylmuramoyl-L-alanyl-gamma-D-glutamyl-L-lysine <=> ADP + Phosphate + H+ + UDPMurAc(oyl-L-Ala-D-gamma-Glu-L-Lys-D-Ala-D-Ala). EC 6.3.2.10; dG'0 -5.0 +/- 0.5 kcal/mol (eQuilibrator)
9. UDPMurAc(oyl-L-Ala-D-gamma-Glu-L-Lys-D-Ala-D-Ala):undecaprenyl-phosphate phospho-N-acetylmuramoyl-pentapeptide-transferase (rxn03903): Undecaprenylphosphate + UDPMurAc(oyl-L-Ala-D-gamma-Glu-L-Lys-D-Ala-D-Ala) <=> UMP + MurAc(oyl-L-Ala-D-gamma-Glu-L-Lys-D-Ala-D-Ala)-diphospho- undecaprenol. EC 2.7.8.13
10. UDP-N-acetyl-D-glucosamine:N-acetyl-alpha-D-muramyl(oyl-L-Ala-gamma-D-Glu-L-Lys-D-Ala-D-Ala)-diphosphoundecaprenol 4-beta-N-acetylglucosaminlytransferase (rxn03933): UDP-N-acetylglucosamine + MurAc(oyl-L-Ala-D-gamma-Glu-L-Lys-D-Ala-D-Ala)-diphospho- undecaprenol <=> UDP + H+ + Undecaprenyl-diphospho-N-acetylmuramoyl-(N-acetylglucosamine)-L-alanyl-gamma-D-glutamyl-L-lysyl-D-alanyl-D-alanine. EC 2.4.1.227
11. Undecaprenyl-diphospho-N-acetylmuramoyl-(N-acetylglucosamine)-L-alanyl-gamma-D-glutamyl-L-lysyl-D-alanyl-D-alanine:ammonia ligase (ADP-forming) (rxn03407): ATP + NH3 + Undecaprenyl-diphospho-N-acetylmuramoyl-(N-acetylglucosamine)-L-alanyl-gamma-D-glutamyl-L-lysyl-D-alanyl-D-alanine <=> ADP + Phosphate + H+ + Undecaprenyl-diphospho-N-acetylmuramoyl-(N-acetylglucosamine)-L-alanyl-D-isoglutaminyl-L-lysyl-D-alanyl-D-alanine. EC 6.3.5.-; dG'0 -0.9 +/- 0.6 kcal/mol (eQuilibrator)
12. glycyl-tRNA:undecaprenyl-diphospho-N-acetylmuramoyl-(N-acetylglucosamine)-L-alanyl-D-isoglutaminyl-L-lysyl-D-alanyl-D-alanine N6-glycyltransferase (rxn14297): Undecaprenyl-diphospho-N-acetylmuramoyl-(N-acetylglucosamine)-L-alanyl-D-isoglutaminyl-L-lysyl-D-alanyl-D-alanine + Glycyl-tRNA(Gly) <=> H+ + tRNA(Gly) + Und-PP-MurNAc-(GlcNAc)-L-Ala-D-isoglutaminyl-L-Lys-(Gly)-D-Ala-D-Ala. EC 2.3.2.16
13. glycyl-tRNA:undecaprenyl-diphospho-N-acetylmuramoyl-(N-acetylglucosamine)-L-alanyl-D-isoglutaminyl-L-lysyl-(glycyl)-D-alanyl-D-alanine glycyltransferase (rxn14147): 2 Glycyl-tRNA(Gly) + Und-PP-MurNAc-(GlcNAc)-L-Ala-D-isoglutaminyl-L-Lys-(Gly)-D-Ala-D-Ala <=> 2 H+ + 2 tRNA(Gly) + Und-PP-MurNAc-(GlcNAc)-L-Ala-D-isoglutaminyl-L-Lys-(Gly)3-D-Ala-D-Ala. EC 2.3.2.17
14. glycyl-tRNA:undecaprenyl-diphospho-N-acetylmuramoyl-(N-acetylglucosamine)-L-alanyl-D-isoglutaminyl-L-lysyl-(glycyl)3-D-alanyl-D-alanine glycyltransferase (rxn14198): 2 Glycyl-tRNA(Gly) + Und-PP-MurNAc-(GlcNAc)-L-Ala-D-isoglutaminyl-L-Lys-(Gly)3-D-Ala-D-Ala <=> 2 H+ + Undecaprenyl-diphospho-N-acetylmuramoyl-(N-acetylglucosamine)-L- alanyl-D-isoglutaminyl-L-lysyl-(glycyl)5-D-alanyl-D-alanine + 2 tRNA(Gly). EC 2.3.2.18
15. ATP:undecaprenol phosphotransferase (rxn03900): ATP + Undecaprenol => ADP + H+ + Undecaprenylphosphate. EC 2.7.1.66
16. UDP-N-acetylmuramoyl-L-alanyl-gamma-D-glutamyl-meso-2,6-diaminopimeloyl-D-alanyl-D-alanine:undecaprenyl-phosphate phospho-N-acetylmuramoyl-pentapeptide-transferase (rxn03904): Undecaprenylphosphate + UDP-N-acetylmuramoyl-L-alanyl-D-glutamyl-6-carboxy-L-lysyl-D-alanyl- D-alanine <=> UMP + Undecaprenyl-diphospho-N-acetylmuramoyl-L-alanyl-D-glutamyl-meso-2-6-diaminopimeloyl-D-alanyl-D-alanine. EC 2.7.8.13
17. UDP-N-acetyl-D-glucosamine:undecaprenyl-diphospho-N-acetylmuramoyl-L-alanyl-gamma-D-glutamyl-meso-2,6-diaminopimeloyl-D-alanyl-D-alanine 4-beta-N-acetylglucosaminlytransferase (rxn03408): UDP-N-acetylglucosamine + Undecaprenyl-diphospho-N-acetylmuramoyl-L-alanyl-D-glutamyl-meso-2-6-diaminopimeloyl-D-alanyl-D-alanine <=> UDP + H+ + Undecaprenyl-diphospho-N-acetylmuramoyl--N-acetylglucosamine-L-ala-D-glu-meso-2-6-diaminopimeloyl-D-ala-D-ala. EC 2.4.1.227
18. undecaprenyl-diphosphate phosphohydrolase (rxn03901): H2O + Bactoprenyl diphosphate => Phosphate + H+ + Undecaprenylphosphate. EC 3.6.1.27
19. [poly-N-acetyl-D-glucosaminyl-(1->4)-(N-acetyl-D-muramoylpentapeptide)]-diphosphoundecaprenol:[N-acetyl-D-glucosaminyl-(1->4)-N-acetyl-D-muramoylpentapeptide]-diphosphoundecaprenol polysaccharidetransferase (rxn06718): Bactoprenyl diphosphate => Undecaprenyl-diphospho-N-acetylmuramoyl--N-acetylglucosamine-L-ala-D-glu-meso-2-6-diaminopimeloyl-D-ala-D-ala. EC 2.4.1.129
20. C55-isoprenyl pyrophosphatase (rxn27419): H2O + Bactoprenyl diphosphate => Phosphate + H+ + di-trans,poly-cis-Undecaprenyl phosphate. EC 3.6.1.27; dG'0 -6.7 +/- 1.5 kcal/mol (dGPredictor)
21. UDP-N-acetylmuramoyl-L-alanyl-D-glutamyl-meso-2,6-diaminopimelyl-D-alanyl-D-alanine:undecaprenyl-phosphate transferase (rxn20546): UDP-N-acetylmuramoyl-L-Ala-D-gamma-Glu-6-carboxy-L-Lys-(D-Ala)2 + di-trans,poly-cis-Undecaprenyl phosphate <=> UMP + Undecaprenyl-diphospho-N-acetylmuramoyl-L-alanyl-D-glutamyl-meso-2-6-diaminopimeloyl-D-alanyl-D-alanine. EC 2.7.8.13
22. UDPMurAc(oyl-L-Ala-D-gamma-Glu-L-Lys-D-Ala-D-Ala):undecaprenyl-phosphate phospho-N-acetylmuramoyl-pentapeptide-transferase (rxn39510): UDPMurAc(oyl-L-Ala-D-gamma-Glu-L-Lys-D-Ala-D-Ala) + di-trans,poly-cis-Undecaprenyl phosphate <=> UMP + MurAc(oyl-L-Ala-D-gamma-Glu-L-Lys-D-Ala-D-Ala)-diphospho- undecaprenol
23. ATP:undecaprenol phosphotransferase (rxn39509): ATP + di-trans,poly-cis-Undecaprenol <=> ADP + H+ + di-trans,poly-cis-Undecaprenyl phosphate. EC 2.7.1.66; dG'0 -2.7 +/- 0.4 kcal/mol (eQuilibrator)
24. UDP-N-acetylmuramoyl-L-alanyl-D-glutamate:L-lysine ligase (rxn02010): ATP + L-Lysine + UDP-N-acetylmuramoyl-L-alanyl-D-glutamate <=> ADP + Phosphate + H+ + UDP-N-acetylmuramoyl-L-alanyl-gamma-D-glutamyl-L-lysine. EC 6.3.2.7; dG'0 -4.3 +/- 0.6 kcal/mol (eQuilibrator)
25. UDP-N-acetylmuramoyl-L-alanyl-D-glutamate:(L)-meso-2,6-diaminoheptanedioate gamma-ligase (ADP-forming) (rxn02011): ATP + meso-2,6-Diaminopimelate + UDP-N-acetylmuramoyl-L-alanyl-D-glutamate <=> ADP + Phosphate + H+ + UDP-N-acetylmuramoyl-L-alanyl-D-gamma-glutamyl-meso-2-6-diaminopimelate. EC 6.3.2.13; dG'0 -4.9 +/- 0.6 kcal/mol (eQuilibrator)
26. UDP-N-acetylmuramoyl-L-alanyl-D-glutamyl-meso-2,6-diaminoheptanedioate:D-alanyl-D-alanine ligase(ADP-forming) (rxn03164): ATP + Ala-Ala + UDP-N-acetylmuramoyl-L-alanyl-D-gamma-glutamyl-meso-2-6-diaminopimelate <=> ADP + Phosphate + H+ + UDP-N-acetylmuramoyl-L-alanyl-D-glutamyl-6-carboxy-L-lysyl-D-alanyl- D-alanine. EC 6.3.2.10, 6.3.2.15
27. UDP-N-acetylmuramate:NADP+ oxidoreductase (rxn02285): NADPH + H+ + UDP-N-acetylglucosamine enolpyruvate => NADP + UDP-MurNAc. EC 1.1.1.158, 1.3.1.98; dG'0 -15.4 +/- 0.4 kcal/mol (eQuilibrator)
28. L-alanyl-tRNA:undecaprenyl-diphospho-N-acetylmuramoyl-(N-acetylglucosamine)-L-alanyl-gamma-D-glutamyl-L-lysyl-D-alanyl-D-alanine N6-alanyltransferase (rxn13996): Undecaprenyl-diphospho-N-acetylmuramoyl-(N-acetylglucosamine)-L-alanyl-gamma-D-glutamyl-L-lysyl-D-alanyl-D-alanine + L-Alanyl-tRNA <=> H+ + tRNA(Ala) + Undecaprenyl-diphospho-N-acetylmuramoyl-(N-acetylglucosamine)-L-alanyl-gamma-D-glutamyl-L-lysyl-(L-alanyl)-D-alanyl-D-alanine. EC 2.3.2.10
29. L-alanyl-tRNA:undecaprenyl-diphospho-N-acetylmuramoyl-(N-acetylglucosamine)-L-alanyl-gamma-D-glutamyl-L-lysyl-(L-alanyl)-D-alanyl-D-alanine alanyltransferase (rxn14219): L-Alanyl-tRNA + Undecaprenyl-diphospho-N-acetylmuramoyl-(N-acetylglucosamine)-L-alanyl-gamma-D-glutamyl-L-lysyl-(L-alanyl)-D-alanyl-D-alanine <=> H+ + tRNA(Ala) + Undecaprenyl-diphospho-N-acetylmuramoyl-(N-acetylglucosamine)-L-alanyl-gamma-D-glutamyl-L-lysyl-(L-alanyl-L-alanyl)-D-alanyl-D-alanine. EC 2.3.2.-
30. UDP-N-acetylmuramoyl-L-alanyl-D-glutamyl-meso-2,6-diaminoheptanedioate:D-alanyl-D-alanine ligase(ADP-forming) (rxn39472): ATP + Ala-Ala + UDP-N-acetylmuramoyl-L-alanyl-D-gamma-glutamyl-meso-2-6-diaminopimelate <=> ADP + Phosphate + H+ + UDP-N-acetylmuramoyl-L-Ala-D-gamma-Glu-6-carboxy-L-Lys-(D-Ala)2. dG'0 -5.0 +/- 0.5 kcal/mol (eQuilibrator)

These steps belong to the KEGG pathway Peptidoglycan biosynthesis.